The CodY-dependent clhAB2 operon is involved in cell shape, chaining and autolysis in Bacillus cereus ATCC 14579
The CodY-dependent clhAB2 operon is involved in cell shape, chaining and autolysis in Bacillus cereus ATCC 14579. Eugénie Huillet, et al. PLoS One. 2017;12(10):e0184975. PMC5633148, F9

Left: regulation of clhAB2 expression in an amino acid- rich medium. In a nutrient-rich medium (such as LB medium []), ILV uptake is sufficient to maintain the endogenous pool of ILV. The CodY global regulatory protein displays enhanced affinity for its DNA target when bound to ILV[]. ILV-bound CodY binds to the CodY binding sequence upstream of clhAB2 and assists RNA polymerase with transcribing the clhAB2 operon (Figs and ). The expression level of clhAB2 is constant and moderate (i.e. basal level) during the late exponential and transition growth phases (). Right: regulation of clhAB2 expression in an amino acid- glucose- rich medium. In LB medium with 0.35% glucose, ILV-CodY binds to the CodY motif and activates clhAB2 expression, but the expression profile is different (). CcpA plays a positive role by indirectly regulating the transcription of clhAB2 () and this regulatory pathway remains to be characterized. The role of known or hypothetical effector molecules is depicted with a dashed arrow. In the left part, the ILV effector [] is depicted with a green dashed arrow; in right part, the Fru-6-P [] and unknown glycolytic intermediate effectors are depicted with blue dashed arrows. Moderate and constant clhAB2 expression is depicted by three identical gray arrows. High and gradual clhAB2 expression is depicted by three non-identical gray arrows. The intracellular ILV pool is depicted as a green box. The CodY motif sequence is depicted as a red box. The unknown DNA-binding motif is depicted as a blue box.?, unknown CcpA-dependent signaling pathway; ?, unknown transcriptional regulator. Fru-6-P, fructose-6-phosphate, Glc-6-P, glucose-6-phosphate. ILV, isoleucine, leucine, valine. CodY, CodY transcriptional regulator. CcpA, CcpA global carbon regulator; PTS, phosphotransferase system. T, unknown transporter of ILV.
